D-alanine biosynthesis in Synechocystis sp. (strain ATCC 27184 / PCC 6803 / Kazusa)

Class: Amino-acid biosynthesis

Sub-pathway: D-alanine from L-alanine
Step 1 of 1: Alanine racemase, gene alr (slr0827), UniProt P54918, EC 5.1.1.1
  L-alanine = D-alanine [RHEA:20249]
  Cofactors: pyridoxal 5'-phosphate
  Function: Catalyzes the interconversion of L-alanine and D-alanine. May also act on other amino acids.
  Evidence for the pathway: by sequence model
